hsa-miR-3116
Homo sapiens, miRTarBase

Content: experimentally tested microRNA to target interactions; genes are those of the organism named

Weak evidence from HITS-CLIP, PMID 19536157 (7):
EHHADH SNX20 PEX11A CPM DGCR6L NXPH3 INKA2

Weak evidence from HITS-CLIP, PMID 23313552 (11):
ANKS4B, CHCHD4, EEIG2, FKBP14, LIMD1, PARD3, RFWD3, STX4, TBC1D13, TRIOBP, ZNF878

Weak evidence from HITS-CLIP, PMID 23824327 (16):
- ACAD8 (acyl-CoA dehydrogenase family member 8)
- CDC14B (cell division cycle 14B)
- CTNNBL1 (catenin beta like 1)
- FRMD8 (FERM domain containing 8)
- FUS (FUS DNA/RNA binding protein)
- HM13 (histocompatibility minor 13)
- IDE (insulin degrading enzyme)
- ISG20L2 (interferon stimulated exonuclease gene 20 like 2)
- MED28 (mediator complex subunit 28)
- OLR1 (oxidized low density lipoprotein receptor 1)
- PCLAF (PCNA clamp associated factor)
- PDE4C (phosphodiesterase 4C)
- SEC63 (SEC63 protein translocation regulator)
- SLC35E2A (solute carrier family 35 member E2A (pseudogene))
- TACR2 (tachykinin receptor 2)
- TNFRSF13B (TNF receptor superfamily member 13B)

Weak evidence from HITS-CLIP, PMID 24906430 (2):
APBB2, ERBB2

Weak evidence from HITS-CLIP, PMID 27418678 (1):
KLHL3

Weak evidence from PAR-CLIP, PMID 20371350 (2):
ISCA1, SUPT16H

Weak evidence from PAR-CLIP, PMID 21572407 (5):
- ARHGAP11A (Rho GTPase activating protein 11A)
- GNL3 (G protein nucleolar 3)
- LRIF1 (ligand dependent nuclear receptor interacting factor 1)
- RNF20 (ring finger protein 20)
- UTP6 (UTP6 small subunit processome component)

Weak evidence from PAR-CLIP, PMID 22012620 (2):
IL17REL, CLPP

Weak evidence from PAR-CLIP, PMID 22100165 (3):
RAB6B, SRSF7, ZNF646

Weak evidence from PAR-CLIP, PMID 22291592 (3):
DNAJB13, KCNJ6, KIF6

Weak evidence from PAR-CLIP, PMID 23446348 (37):
ABRAXAS1, ANKRD62, ARK2N, ATP5MC1, BZW1, C15orf40, C2orf72, CALR, CD36, CDCA7, CLK4, CYP20A1, DARS2, DSTYK, EIF3F, FMC1, KCNK6, LSM11, NDUFV3, NKAP, NOM1, NPFFR1, NPR1, NT5C2, NTMT1,
QRFPR, RAB11FIP4, RAB42, RNF222, RSL1D1, SLC35F6, ST13, TMEM59, YOD1, ZDHHC18, ZNF277, ZNF865

Weak evidence from PAR-CLIP, PMID 23592263 (7):
- ABHD5 (abhydrolase domain containing 5, lysophosphatidic acid acyltransferase)
- GPR153 (G protein-coupled receptor 153)
- PANK2 (pantothenate kinase 2)
- PKM (pyruvate kinase M1/2)
- POLR2D (RNA polymerase II subunit D)
- SRGN (serglycin)
- TMEM239 (transmembrane protein 239)

Weak evidence from PAR-CLIP, PMID 23708386 (1):
- ANKRD24 (ankyrin repeat domain 24)

Weak evidence from PAR-CLIP, PMID 24398324 (1):
PHLDA3

Weak evidence from PAR-CLIP, PMID 26701625 (9):
CEBPB, CLU, GPS1, IFNLR1, KLHL21, MAPK8IP3, MEF2D, PHC2, RPL28

Weak evidence from PAR-CLIP, PMID 27292025 (15):
ALDH6A1 ANKMY1 ARFGEF1 ARL5A GIPC1 HECW2 HTR5A-AS1 PCYOX1 RBM43 SLC10A6 THOC5 TMEM65 TRAF1 TRNP1 ZNF512B
